Benson2014 - FAAH inhibitors for the treatment of osteoarthritic pain (BioModels BIOMD0000000512)

Organism: Homo sapiens
Publication: PMID 24429592
Annotated as: GO:0071926, GO:0017064, DOID:8398

Benson2014 - FAAH inhibitors for the treatment of osteoarthritic pain
Evaluation of fatty acid amide hydrolase (FAAH) as a target for osteoarthritic pain in humans, using an integrated systems pharmacology model.
The SBML version of the model is obtained from the supplementary material of the corresponding paper (see below).
This model is described in the article:
A systems pharmacology perspective on the clinical development of Fatty Acid amide hydrolase inhibitors for pain.
Benson N, Metelkin E, Demin O, Li GL, Nichols D, van der Graaf PH.
CPT Pharmacometrics Syst Pharmacol. 2014 Jan 15;3:e91.
Abstract:
The level of the endocannabinoid anandamide is controlled by fatty acid amide hydrolase (FAAH). In 2011, PF-04457845, an irreversible inhibitor of FAAH, was progressed to phase II clinical trials for osteoarthritic pain. This article discusses a prospective, integrated systems pharmacology model evaluation of FAAH as a target for pain in humans, using physiologically based pharmacokinetic and systems biology approaches. The model integrated physiological compartments; endocannabinoid production, degradation, and disposition data; PF-04457845 pharmacokinetics and pharmacodynamics, and cannabinoid receptor CB1-binding kinetics. The modeling identified clear gaps in our understanding and highlighted key risks going forward, in particular relating to whether methods are in place to demonstrate target engagement and pharmacological effect. The value of this modeling exercise will be discussed in detail and in the context of the clinical phase II data, together with recommendations to enable optimal future evaluation of FAAH inhibitors.

Compartments: Default (size 1); BRAIN (size 1.45) BTO:0000142; PLASMA (size 2.649) BTO:0000131; ROB (size 65.3) FMA:76445, FMA:70779; MEC (size 1.5e-05) BTO:0003123

Species
- A_b [BRAIN]: initial 0.749331; CHEBI:2700
- O_b [BRAIN]: initial 20.7786; CHEBI:71466
- P_b [BRAIN]: initial 6.54121; CHEBI:71464
- L_b [BRAIN]: initial 2.31957; CHEBI:64032
- S_b [BRAIN]: initial 3.42781; PubChem 27902
- NAPE_b [BRAIN]: initial 3.87904e-05; CHEBI:2700. precursor of anandamide
- NOPE_b [BRAIN]: initial 0.000881429; CHEBI:71466. precursor of oleoyl ethanolamide
- NPPE_b [BRAIN]: initial 0.00017323; CHEBI:71464. precursor of palmitoyl ethanolamide
- NLPE_b [BRAIN]: initial 7.55033e-05; CHEBI:64032. precursor of linoleoyl ethanolamide
- NSPE_b [BRAIN]: initial 0.000127263; PubChem 27902. precursor of stearoyl ethanolamide
- FAAH_b [BRAIN]: initial 15.366; UniProt O00519 FAAH
- FAAHinh_b [BRAIN]: initial 0; CHEBI:64033
- A_r [ROB]: initial 0.54192; CHEBI:2700
- O_r [ROB]: initial 14.2382; CHEBI:71466
- P_r [ROB]: initial 4.12192; CHEBI:71464
- L_r [ROB]: initial 1.70547; CHEBI:64032
- S_r [ROB]: initial 2.51597; PubChem 27902
- NAPE_r [ROB]: initial 4.24163e-06; CHEBI:2700. precursor of anandamide
- NOPE_r [ROB]: initial 9.6382e-05; CHEBI:71466. precursor of oleoyl ethanolamide
- NPPE_r [ROB]: initial 1.89422e-05; CHEBI:71464. precursor of palmitoyl ethanolamide
- NLPE_r [ROB]: initial 8.2561e-06; CHEBI:64032. precursor of linoleoyl ethanolamide
- NSPE_r [ROB]: initial 1.39159e-05; PubChem 27902. precursor of stearoyl ethanolamide
- FAAH_r [ROB]: initial 2.16587; UniProt O00519 FAAH
- FAAHinh_r [ROB]: initial 0; CHEBI:64033
- A_m [MEC]: initial 0.97761; CHEBI:2700
- O_m [MEC]: initial 16.3219; CHEBI:71466
- P_m [MEC]: initial 5.80942; CHEBI:71464
- L_m [MEC]: initial 0; CHEBI:64032
- S_m [MEC]: initial 2.96877; PubChem 27902
- FAAH_m [MEC]: initial 10.686; UniProt O00519 FAAH
- FAAHinh_m [MEC]: initial 0; CHEBI:64033
- A_p [PLASMA]: initial 0.874057; CHEBI:2700
- O_p [PLASMA]: initial 5.08507; CHEBI:71466
- P_p [PLASMA]: initial 4.84931; CHEBI:71464
- L_p [PLASMA]: initial 1.91625; CHEBI:64032
- S_p [PLASMA]: initial 0.273772; PubChem 27902
- PFM_gut [Default]: initial 0
- PFM_p [Default]: initial 0
- PFM_r [Default]: initial 0

Reactions
1. vA_degr_b: A_b [BRAIN] => (nothing)
   modifiers: FAAH_b [BRAIN] (raises the rate), A_b [BRAIN]
   rate = BRAIN * FAAH_b * kcat_FAAH * a_FAAH_A * A_b / (Km_FAAH_A * FAAH_D_b)
2. vO_degr_b: O_b [BRAIN] => (nothing)
   modifiers: FAAH_b [BRAIN] (raises the rate), O_b [BRAIN]
   rate = BRAIN * FAAH_b * kcat_FAAH * a_FAAH_O * O_b / (Km_FAAH_O * FAAH_D_b)
3. vP_degr_b: P_b [BRAIN] => (nothing)
   modifiers: FAAH_b [BRAIN] (raises the rate), P_b [BRAIN]
   rate = BRAIN * FAAH_b * kcat_FAAH * a_FAAH_P * P_b / (Km_FAAH_P * FAAH_D_b)
4. vL_degr_b: L_b [BRAIN] => (nothing)
   modifiers: FAAH_b [BRAIN] (raises the rate), L_b [BRAIN]
   rate = BRAIN * FAAH_b * kcat_FAAH * a_FAAH_L * L_b / (Km_FAAH_L * FAAH_D_b)
5. vS_degr_b: S_b [BRAIN] => (nothing)
   modifiers: FAAH_b [BRAIN] (raises the rate), S_b [BRAIN]
   rate = BRAIN * FAAH_b * kcat_FAAH * a_FAAH_S * S_b / (Km_FAAH_S * FAAH_D_b)
6. vNAPE_syn_b: (nothing) => NAPE_b [BRAIN]
   rate = BRAIN * Vmax_NAT * p_A * a_NAT_A * b_NAT_Brain
7. vNOPE_syn_b: (nothing) => NOPE_b [BRAIN]
   rate = BRAIN * Vmax_NAT * p_O * a_NAT_O * b_NAT_Brain
8. vNPPE_syn_b: (nothing) => NPPE_b [BRAIN]
   rate = BRAIN * Vmax_NAT * p_P * a_NAT_P * b_NAT_Brain
9. vNLPE_syn_b: (nothing) => NLPE_b [BRAIN]
   rate = BRAIN * Vmax_NAT * p_L * a_NAT_L * b_NAT_Brain
10. vNSPE_syn_b: (nothing) => NSPE_b [BRAIN]
   rate = BRAIN * Vmax_NAT * p_S * a_NAT_S * b_NAT_Brain
11. vA_syn_b: NAPE_b [BRAIN] => A_b [BRAIN]
   modifier: NAPE_b [BRAIN]
   rate = BRAIN * PLD_b * k_NA_PE * NAPE_b / Km_NA_PE / den_b
12. vO_syn_b: NOPE_b [BRAIN] => O_b [BRAIN]
   modifier: NOPE_b [BRAIN]
   rate = BRAIN * PLD_b * k_NO_PE * NOPE_b / Km_NO_PE / den_b
13. vP_syn_b: NPPE_b [BRAIN] => P_b [BRAIN]
   modifier: NPPE_b [BRAIN]
   rate = BRAIN * PLD_b * k_NP_PE * NPPE_b / Km_NP_PE / den_b
14. vL_syn_b: NLPE_b [BRAIN] => L_b [BRAIN]
   modifier: NLPE_b [BRAIN]
   rate = BRAIN * PLD_b * k_NL_PE * NLPE_b / Km_NL_PE / den_b
15. vS_syn_b: NSPE_b [BRAIN] => S_b [BRAIN]
   modifier: NSPE_b [BRAIN]
   rate = BRAIN * PLD_b * k_NS_PE * NSPE_b / Km_NS_PE / den_b
16. vFAAH_syn_b: (nothing) => FAAH_b [BRAIN]
   rate = BRAIN * FAAH_t * b_FAAH_Brain * k_deg_FAAH
17. vFAAH_degr_b: FAAH_b [BRAIN] => (nothing)
   modifier: FAAH_b [BRAIN]
   rate = BRAIN * k_deg_FAAH * FAAH_b
18. vFAAH_inh_b: FAAH_b [BRAIN] => FAAHinh_b [BRAIN]
   modifier: FAAH_b [BRAIN]
   rate = BRAIN * k_inh * FAAH_b * PF_b
19. vFAAH_inh_degr_b: FAAHinh_b [BRAIN] => (nothing)
   modifier: FAAHinh_b [BRAIN]
   rate = BRAIN * k_deg_FAAH * FAAHinh_b
20. vA_UE_b: A_b [BRAIN] => (nothing)
   modifier: A_b [BRAIN]
   rate = BRAIN * b_FAAH_Brain * kcl_A * A_b
21. vO_UE_b: O_b [BRAIN] => (nothing)
   modifier: O_b [BRAIN]
   rate = BRAIN * b_FAAH_Brain * kcl_O * O_b
22. vP_UE_b: P_b [BRAIN] => (nothing)
   modifier: P_b [BRAIN]
   rate = BRAIN * b_FAAH_Brain * kcl_P * P_b
23. vL_UE_b: L_b [BRAIN] => (nothing)
   modifier: L_b [BRAIN]
   rate = BRAIN * b_FAAH_Brain * kcl_L * L_b
24. vS_UE_b: S_b [BRAIN] => (nothing)
   modifier: S_b [BRAIN]
   rate = BRAIN * b_FAAH_Brain * kcl_S * S_b
25. vA_degr_r: A_r [ROB] => (nothing)
   modifiers: FAAH_r [ROB] (raises the rate), A_r [ROB]
   rate = ROB * FAAH_r * kcat_FAAH * a_FAAH_A * A_r / (Km_FAAH_A * FAAH_D_r)
26. vO_degr_r: O_r [ROB] => (nothing)
   modifiers: FAAH_r [ROB] (raises the rate), O_r [ROB]
   rate = ROB * FAAH_r * kcat_FAAH * a_FAAH_O * O_r / (Km_FAAH_O * FAAH_D_r)
27. vP_degr_r: P_r [ROB] => (nothing)
   modifiers: FAAH_r [ROB] (raises the rate), P_r [ROB]
   rate = ROB * FAAH_r * kcat_FAAH * a_FAAH_P * P_r / (Km_FAAH_P * FAAH_D_r)
28. vL_degr_r: L_r [ROB] => (nothing)
   modifiers: FAAH_r [ROB] (raises the rate), L_r [ROB]
   rate = ROB * FAAH_r * kcat_FAAH * a_FAAH_L * L_r / (Km_FAAH_L * FAAH_D_r)
29. vS_degr_r: S_r [ROB] => (nothing)
   modifiers: FAAH_r [ROB] (raises the rate), S_r [ROB]
   rate = ROB * FAAH_r * kcat_FAAH * a_FAAH_S * S_r / (Km_FAAH_S * FAAH_D_r)
30. vNAPE_syn_r: (nothing) => NAPE_r [ROB]
   rate = Vmax_NAT * p_A * a_NAT_A * c_NAT_ROB
31. vNOPE_syn_r: (nothing) => NOPE_r [ROB]
   rate = Vmax_NAT * p_O * a_NAT_O * c_NAT_ROB
32. vNPPE_syn_r: (nothing) => NPPE_r [ROB]
   rate = Vmax_NAT * p_P * a_NAT_P * c_NAT_ROB
33. vNLPE_syn_r: (nothing) => NLPE_r [ROB]
   rate = Vmax_NAT * p_L * a_NAT_L * c_NAT_ROB
34. vNSPE_syn_r: (nothing) => NSPE_r [ROB]
   rate = Vmax_NAT * p_S * a_NAT_S * c_NAT_ROB
35. vA_syn_r: NAPE_r [ROB] => A_r [ROB]
   modifier: NAPE_r [ROB]
   rate = ROB * PLD_r * k_NA_PE * NAPE_r / Km_NA_PE / den_r
36. vO_syn_r: NOPE_r [ROB] => O_r [ROB]
   modifier: NOPE_r [ROB]
   rate = ROB * PLD_r * k_NO_PE * NOPE_r / Km_NO_PE / den_r
37. vP_syn_r: NPPE_r [ROB] => P_r [ROB]
   modifier: NPPE_r [ROB]
   rate = ROB * PLD_r * k_NP_PE * NPPE_r / Km_NP_PE / den_r
38. vL_syn_r: NLPE_r [ROB] => L_r [ROB]
   modifier: NLPE_r [ROB]
   rate = ROB * PLD_r * k_NL_PE * NLPE_r / Km_NL_PE / den_r
39. vS_syn_r: NSPE_r [ROB] => S_r [ROB]
   modifier: NSPE_r [ROB]
   rate = ROB * PLD_r * k_NS_PE * NSPE_r / Km_NS_PE / den_r
40. vFAAH_syn_r: (nothing) => FAAH_r [ROB]
   rate = FAAH_t * c_FAAH_ROB * k_deg_FAAH
41. vFAAH_degr_r: FAAH_r [ROB] => (nothing)
   modifier: FAAH_r [ROB]
   rate = ROB * k_deg_FAAH * FAAH_r
42. vFAAH_inh_r: FAAH_r [ROB] => FAAHinh_r [ROB]
   modifier: FAAH_r [ROB]
   rate = ROB * k_inh * FAAH_r * PF_r
43. vFAAH_inh_degr_r: FAAHinh_r [ROB] => (nothing)
   modifier: FAAHinh_r [ROB]
   rate = ROB * k_deg_FAAH * FAAHinh_r
44. vA_UE_r: A_r [ROB] => (nothing)
   modifier: A_r [ROB]
   rate = c_NAAA_ROB * kcl_A * A_r
45. vO_UE_r: O_r [ROB] => (nothing)
   modifier: O_r [ROB]
   rate = c_NAAA_ROB * kcl_O * O_r
46. vP_UE_r: P_r [ROB] => (nothing)
   modifier: P_r [ROB]
   rate = c_NAAA_ROB * kcl_P * P_r
47. vL_UE_r: L_r [ROB] => (nothing)
   modifier: L_r [ROB]
   rate = c_NAAA_ROB * kcl_L * L_r
48. vS_UE_r: S_r [ROB] => (nothing)
   modifier: S_r [ROB]
   rate = c_NAAA_ROB * kcl_S * S_r
49. vA_degr_m: A_m [MEC] => (nothing)
   modifiers: FAAH_m [MEC] (raises the rate), A_m [MEC]
   rate = MEC * FAAH_m * kcat_FAAH * a_FAAH_A * A_m / (Km_FAAH_A * FAAH_D_m)
50. vO_degr_m: O_m [MEC] => (nothing)
   modifiers: FAAH_m [MEC] (raises the rate), O_m [MEC]
   rate = MEC * FAAH_m * kcat_FAAH * a_FAAH_O * O_m / (Km_FAAH_O * FAAH_D_m)
51. vP_degr_m: P_m [MEC] => (nothing)
   modifiers: FAAH_m [MEC] (raises the rate), P_m [MEC]
   rate = MEC * FAAH_m * kcat_FAAH * a_FAAH_P * P_m / (Km_FAAH_P * FAAH_D_m)
52. vL_degr_m: L_m [MEC] => (nothing)
   modifiers: FAAH_m [MEC] (raises the rate), L_m [MEC]
   rate = MEC * FAAH_m * kcat_FAAH * a_FAAH_L * L_m / (Km_FAAH_L * FAAH_D_m)
53. vS_degr_m: S_m [MEC] => (nothing)
   modifiers: FAAH_m [MEC] (raises the rate), S_m [MEC]
   rate = MEC * FAAH_m * kcat_FAAH * a_FAAH_S * S_m / (Km_FAAH_S * FAAH_D_m)
54. vFAAH_syn_m: (nothing) => FAAH_m [MEC]
   rate = MEC * FAAH_t * b_FAAH_MEC * k_deg_FAAH
55. vFAAH_degr_m: FAAH_m [MEC] => (nothing)
   modifier: FAAH_m [MEC]
   rate = MEC * k_deg_FAAH * FAAH_m
56. vFAAH_inh_m: FAAH_m [MEC] => FAAHinh_m [MEC]
   modifier: FAAH_m [MEC]
   rate = MEC * k_inh * FAAH_m * PF_m
57. vFAAH_inh_degr_m: FAAHinh_m [MEC] => (nothing)
   modifier: FAAHinh_m [MEC]
   rate = MEC * k_deg_FAAH * FAAHinh_m
58. vA_m_p: A_m [MEC] => A_p [PLASMA]
   modifiers: A_m [MEC], A_p [PLASMA]
   rate = MEC * ktr_m_p_A * (A_m - A_p * Ktr_p_m_A) / (A_m + A_p + Km_p_m_A)
59. vo_m_p: O_m [MEC] => O_p [PLASMA]
   modifiers: O_m [MEC], O_p [PLASMA]
   rate = MEC * ktr_m_p_O * (O_m - O_p * Ktr_p_m_O)
60. vP_m_p: P_m [MEC] => P_p [PLASMA]
   modifiers: P_m [MEC], P_p [PLASMA]
   rate = MEC * ktr_m_p_P * (P_m - P_p * Ktr_p_m_P)
61. vL_m_p: L_m [MEC] => L_p [PLASMA]
   modifiers: L_m [MEC], L_p [PLASMA]
   rate = MEC * ktr_m_p_L * (L_m - L_p * Ktr_p_m_L)
62. vS_m_p: S_m [MEC] => S_p [PLASMA]
   modifiers: S_m [MEC], S_p [PLASMA]
   rate = MEC * ktr_m_p_S * (S_m - S_p * Ktr_p_m_S)
63. vA_b_m: A_b [BRAIN] => A_m [MEC]
   modifiers: A_b [BRAIN], A_m [MEC]
   rate = MEC * ktr_m_p_A * (A_b - A_m) / (A_m + A_b + Km_p_m_A)
64. vO_b_m: O_b [BRAIN] => O_m [MEC]
   modifiers: O_b [BRAIN], O_m [MEC]
   rate = MEC * ktr_m_p_O * (O_b - O_m)
65. vP_b_m: P_b [BRAIN] => P_m [MEC]
   modifiers: P_b [BRAIN], P_m [MEC]
   rate = MEC * ktr_m_p_P * (P_b - P_m)
66. vL_b_m: L_b [BRAIN] => L_m [MEC]
   modifiers: L_b [BRAIN], L_m [MEC]
   rate = MEC * ktr_m_p_L * (L_b - L_m)
67. vS_b_m: S_b [BRAIN] => S_m [MEC]
   modifiers: S_b [BRAIN], S_m [MEC]
   rate = MEC * ktr_m_p_S * (S_b - S_m)
68. vA_r_p: A_r [ROB] => A_p [PLASMA]
   modifiers: A_r [ROB], A_p [PLASMA]
   rate = PLASMA * ktr_r_p * (A_r - A_p * Ktr_p_r_A) / (A_r + A_p + Km_p_m_A)
69. vO_r_p: O_r [ROB] => O_p [PLASMA]
   modifiers: O_r [ROB], O_p [PLASMA]
   rate = PLASMA * ktr_r_p * (O_r - O_p * Ktr_p_r_O)
70. vP_r_p: P_r [ROB] => P_p [PLASMA]
   modifiers: P_r [ROB], P_p [PLASMA]
   rate = PLASMA * ktr_r_p * (P_r - P_p * Ktr_p_r_P)
71. vL_r_p: L_r [ROB] => L_p [PLASMA]
   modifiers: L_r [ROB], L_p [PLASMA]
   rate = PLASMA * ktr_r_p * (L_r - L_p * Ktr_p_r_L)
72. vS_r_p: S_r [ROB] => S_p [PLASMA]
   modifiers: S_r [ROB], S_p [PLASMA]
   rate = PLASMA * ktr_r_p * (S_r - S_p * Ktr_p_r_S)
73. absorp: PFM_gut [Default] => PFM_p [Default]
   rate = kabs_PFM * MD
74. dist: PFM_p [Default] => PFM_r [Default]
   modifiers: PFM_p [Default], PFM_r [Default]
   rate = kout_PFM * PFM_p - kin_PFM * PFM_r
75. elim: PFM_p [Default] => (nothing)
   modifier: PFM_p [Default]
   rate = klinear_PFM * PFM_p + Vm_PFM * PFM_p / (Km_PFM + PFM_p / Vss_PFM) / Vss_PFM

Rules and equations
- F_PFM = Emax_PFM * Dose / (ED50 + Dose)
- MD = PFM_gut + 1000000 * Dose * F_PFM
- PF_p = 1 / M_PF * PFM_p / Vss_PFM
- PF_b = PF_p * Kp_b_PF
- PF_r = PF_p * Kp_r_PF
- PF_m = PF_p * Kp_m_PF
- FAAH_D_b = 1 + A_b / Km_FAAH_A + O_b / Km_FAAH_O + P_b / Km_FAAH_P + L_b / Km_FAAH_L + S_b / Km_FAAH_S
- slag1_b = NAPE_b / Km_NA_PE + NOPE_b / Km_NO_PE + NPPE_b / Km_NP_PE + NLPE_b / Km_NL_PE + NSPE_b / Km_NS_PE
- slag2_b = A_b / Ki_A + O_b / Ki_O + P_b / Ki_P + L_b / Ki_L + S_b / Ki_S
- den_b = 1 + slag1_b + slag2_b
- FAAH_D_r = 1 + A_r / Km_FAAH_A + O_r / Km_FAAH_O + P_r / Km_FAAH_P + L_r / Km_FAAH_L + S_r / Km_FAAH_S
- c_NAT_ROB = Pancreas * b_NAT_Pancreas + Kidney * b_NAT_Kidney + Heart * b_NAT_Heart + Lungs * b_NAT_Lungs + Muscles * b_NAT_Muscles + Testis * b_NAT_Testis + Leucocytes * b_NAT_Leucocytes
- slag1_r = NAPE_r / Km_NA_PE + NOPE_r / Km_NO_PE + NPPE_r / Km_NP_PE + NLPE_r / Km_NL_PE + NSPE_r / Km_NS_PE
- slag2_r = A_r / Ki_A + O_r / Ki_O + P_r / Ki_P + L_r / Ki_L + S_r / Ki_S
- den_r = 1 + slag1_r + slag2_r
- c_FAAH_ROB = LIVER * b_FAAH_Liver + Gut * b_FAAH_Gut + Spleen * b_FAAH_Spleen + Kidney * b_FAAH_Kidney + Lungs * b_FAAH_Lungs + Testis * b_FAAH_Testis + Leucocytes * b_FAAH_Leucocytes
- c_NAAA_ROB = LIVER * b_NAAA_Liver + Gut * b_NAAA_Gut + Spleen * b_NAAA_Spleen + Kidney * b_NAAA_Kidney + Heart * b_NAAA_Heart + Lungs * b_NAAA_Lungs + Thymus * b_NAAA_Thymus + Testis * b_NAAA_Thymus * Testis
- FAAH_D_m = 1 + A_m / Km_FAAH_A + O_m / Km_FAAH_O + P_m / Km_FAAH_P + L_m / Km_FAAH_L + S_m / Km_FAAH_S
- F_r = 1500 * FAAH_r / (FAAHinh_r + FAAH_r)
- PFG_p = 0.001 * PFM_p / Vss_PFM
- AG_p = 0.001 * A_p * M_A
- OG_p = 0.001 * O_p * M_O
- PG_p = 0.001 * P_p * M_P
- LG_p = 0.001 * L_p * M_L
- SG_p = 0.001 * S_p * M_S
- CB1_b = (A_b / Kd_CB1_A + AG2_b / Kd_AG2) / (1 + A_b / Kd_CB1_A + AG2_b / Kd_AG2)
- tid = t / 24

Parameters
AG2_b = 0; Dose = 10; ED50 = 0.53; Emax_PFM = 0.773; FAAH_t = 78; Gut = 1.65; H = 0.48; Heart = 0.31; Kd_AG2 = 3424; Kd_CB1_A = 239.2; Ki_A = 230; Ki_L = 1000
Ki_O = 240; Ki_P = 6700; Ki_S = 840; Kidney = 0.28; Km_FAAH_A = 8200; Km_FAAH_L = 10800; Km_FAAH_O = 52200; Km_FAAH_P = 543000; Km_FAAH_S = 10000; Km_NA_PE = 2800; Km_NL_PE = 1000; Km_NO_PE = 2900
Km_NP_PE = 3300; Km_NS_PE = 3400; Km_PFM = 26.1; Km_p_m_A = 1; Kp_b_PF = 1.3; Kp_m_PF = 1.3; Kp_r_PF = 1.5; Ktr_p_m_A = 1.89; Ktr_p_m_L = 2.77; Ktr_p_m_O = 9.07; Ktr_p_m_P = 2.65; Ktr_p_m_S = 30.01
Ktr_p_r_A = 0.62; Ktr_p_r_L = 0.89; Ktr_p_r_O = 2.8; Ktr_p_r_P = 0.85; Ktr_p_r_S = 9.19; LEU = 0.025; LIVER = 1.69; Leucocytes = 0.025; Lungs = 1.172; M_A = 347.5; M_L = 323.5; M_O = 325.5
M_P = 299.5; M_PF = 455.4; M_S = 321.5; Muscles = 35; PLD_b = 1e+07; PLD_r = 1e+07; Pancreas = 0.077; R_PF = 0.6; Spleen = 0.192; Testis = 0.036; Thymus = 0.029; Vm_PFM = 1511
Vmax_NAT = 300; Vss_PFM = 58.328; a_FAAH_A = 1; a_FAAH_L = 1.15; a_FAAH_O = 5.7; a_FAAH_P = 37.8; a_FAAH_S = 1; a_NAT_A = 1; a_NAT_L = 8.6; a_NAT_O = 13; a_NAT_P = 0.42; a_NAT_S = 1
b_FAAH_Brain = 0.197; b_FAAH_Gut = 0.034; b_FAAH_Kidney = 0.069; b_FAAH_Leucocytes = 0; b_FAAH_Liver = 1; b_FAAH_Lungs = 0.032; b_FAAH_MEC = 0.137; b_FAAH_Spleen = 0.03; b_FAAH_Testis = 0.126; b_NAAA_Brain = 0.6; b_NAAA_Gut = 0.2; b_NAAA_Heart = 0.2
b_NAAA_Kidney = 0.6; b_NAAA_Liver = 1; b_NAAA_Lungs = 14; b_NAAA_Spleen = 8; b_NAAA_Testis = 0.6; b_NAAA_Thymus = 4; b_NAT_Brain = 1.667; b_NAT_Heart = 1; b_NAT_Kidney = 0.667; b_NAT_Leucocytes = 0; b_NAT_Lungs = 0.033; b_NAT_Muscles = 0.333
b_NAT_Pancreas = 0.333; b_NAT_Testis = 0.667; e1 = 0; k_NA_PE = 202; k_NL_PE = 100; k_NO_PE = 230; k_NP_PE = 270; k_NS_PE = 280; k_deg_FAAH = 0.0051; k_inh = 1.1; kabs_PFM = 2.2; kcat_FAAH = 18000
kcl_A = 1.74; kcl_L = 1.25; kcl_O = 2.5; kcl_P = 2.61; kcl_S = 1.2; kin_PFM = 0.117; klinear_PFM = 0.0803; kout_PFM = 0.18; ktr_m_p_A = 150; ktr_m_p_L = 0; ktr_m_p_O = 10; ktr_m_p_P = 10
ktr_m_p_S = 10; ktr_r_p = 100; p_A = 0.051; p_L = 0.016; p_O = 0.098; p_P = 0.615; p_S = 0.191; t = 0